Causal activity model. Organism: Homo sapiens, Vaccinia virus WR.

1. protein sequestering activity, enabled by VACWR034 [direct assay: PMID 33444388]
   input: EIF2AK2 [PMID 33444388]
   occurs in: cytoplasm [PMID 33444388]
   part of: symbiont-mediated suppression of host PKR/eIFalpha signaling [PMID 33444388]
   directly negatively regulates (-) step 2 (EIF2AK2 protein kinase activity) [direct assay: PMID 33444388]

2. protein kinase activity, enabled by EIF2AK2 [direct assay: PMID 22948139]
   input: EIF2A [PMID 22948139]
   occurs in: cytoplasm [PMID 15121867]
   part of: antiviral innate immune response [PMID 22948139]
   directly negatively regulates (-) step 3 (EIF2A translation initiation factor activity) [direct assay: PMID 248628414]

3. translation initiation factor activity, enabled by EIF2A [direct assay: PMID 10563826]
   input: EIF2S2 [PMID 10563826]
   occurs in: cytoplasm [PMID 12133843]
   part of: translational initiation [PMID 12133843]
   directly positively regulates (+) step 4 (EIF2S2 translation initiation factor activity) [direct assay: PMID 10563826]

4. translation initiation factor activity, enabled by EIF2S2 [direct assay: PMID 16289705]
   occurs in: cytoplasm [PMID 12426392]
   part of: translational initiation [PMID 10563826]

Gene products: EIF2A, EIF2AK2, EIF2S2, VACWR034

Model: Poxvirus-OPG043 inhibition of host PKR (Human-Poxvirus)